# Elsamitrucin (USAN/INN)
KEGG drug D03977

[Properties]
Formula: C33H35NO13
Exact mass: 653.2108
Mol weight: 653.63

[Efficacy]
Antineoplastic

[Targets]
TOP1
TOP2

[Class]
Antineoplastic
DG01529  Topoisomerase inhibitor

[Classification]
Drug groups > Antineoplastic > DG01529  Topoisomerase inhibitor
Target-based classification of drugs > Enzymes > Isomerases (EC5) > DNA topoisomerase > TOP1
Target-based classification of drugs > Enzymes > Isomerases (EC5) > DNA topoisomerase > TOP2

[Cross-references]
CAS: 97068-30-9
PubChem: 47205961
ChEBI: 222664
LigandBox: D03977
J-GLOBAL: J39.183B
